# CCR4-NOT transcription complex subunit 4
KEGG ortholog K10643
Symbol: CNOT4, NOT4, MOT2
EC: 2.3.2.27

Pathways
  RNA degradation (map03018)

Functional classification
  KEGG Orthology (KO) > Brite Hierarchies > Protein families: genetic information processing > Transcription factors
  KEGG Orthology (KO) > Brite Hierarchies > Protein families: genetic information processing > Messenger RNA biogenesis
  KEGG Orthology (KO) > Brite Hierarchies > Protein families: genetic information processing > Ubiquitin system
  Enzymes > 2. Transferases > 2.3  Acyltransferases > 2.3.2  Aminoacyltransferases > 2.3.2.27  RING-type E3 ubiquitin transferase
  Transcription factors > Eukaryotic type > Zinc finger > Cys3His zinc factors
  Messenger RNA biogenesis > Eukaryotic type > mRNA surveillance and transport factors > mRNA cycle factors > P-body specific factors
  Messenger RNA biogenesis > Eukaryotic type > mRNA degradation factors > 3'-5' decay > Ccr4-NOT complex
  Ubiquitin system > Ubiquitin ligases (E3) > Single Ring-finger type E3 > Other single Ring-finger type E3

Genes in model organisms
  Homo sapiens (human): CNOT4
  Mus musculus (house mouse): Cnot4
  Drosophila melanogaster (fruit fly): Cnot4
  Caenorhabditis elegans (nematode): ntl-4
  Saccharomyces cerevisiae (budding yeast): MOT2
  Arabidopsis thaliana (thale cress): AT2G28540, AT3G45630, AT5G60170
  Rattus norvegicus (rat): Cnot4
  Danio rerio (zebrafish): cnot4b, cnot4a
  Schizosaccharomyces pombe (fission yeast): mot2
  Oryza sativa japonica (Japanese rice): 4325536, 4349535, 4351244

References
  Albert TK et al. Identification of a ubiquitin-protein ligase subunit within the CCR4-NOT transcription repressor complex. EMBO J 21:355-64 (2002) doi:10.1093/emboj/21.3.355
